Automatic matches of the figure's words to Homo sapiens gene names (unchecked): STEAP3, ALDH1A3, ACSL4, LPCAT3, LOX, GSS, GPX4, NCOA4, FTH1, SLC3A2

Caption: A schematic of three main ferroptosis pathwaysThe key molecular mechanisms leading to ferroptosis through three interconnected pathways: (A) Iron metabolism pathway: Ferroptosis is driven by iron accumulation. Transferrin-bound Fe3+ is imported via TfR1 and reduced to Fe2+ by STEAP3, then transported into the cytosol by DMT1. Iron is either stored in ferritin, a complex containing FTH1, or released via ferritinophagy mediated by NCOA4. FTH1 oxidizes and stores Fe2+ in a non-toxic Fe3+ form, thereby limiting iron-driven ROS production. However, ferritin degradation increases cytosolic Fe2+, promoting the Fenton reaction and lipid ROS formation, thus sensitizing cells to ferroptosis. (B) Lipid peroxidation: PUFAs are esterified into membrane phospholipids (PL-PUFA-PE) by ACSL4 and LPCAT3. These are then peroxidized by LOXs or ROS, forming lipid LOOH. FSP1 contributes to ferroptosis resistance by reducing CoQ10 to CoQ10H2 using NAD(P)H, countering lipid ROS. (C) Glutathione depletion pathway: Cystine is imported via system xCT (SLC3A2/SLC7A11) and converted to cysteine, which is used to synthesize GSH via GCL and GSS. GSH is a cofactor for GPX4, which reduces lipid peroxides to non-toxic lipid alcohols. When GSH is depleted or GPX4 is inhibited, lipid ROS accumulate, triggering ferroptosis. FTH1, ferritin heavy chain 1; LOXs, lipoxygenases; PUFAs, polyunsaturated fatty acids
Paper: Ferroptosis as a therapeutic target in glioblastoma: Mechanisms and emerging strategies. Samine Mashayekhi, et al. Mol Ther Nucleic Acids. 2025 Sep 09;36(3). PMC12356316, F2
Pathway figure: Schematic of three main ferroptosis pathwaysThe key molecular mechanisms leading to ferroptosis through three interconnected pathways: (A) Iron metabolism pathway: Ferroptosis is driven by iron accumulation
